(+)-camphene synthase
EC 4.2.3.116
Class: Lyases > Carbon-oxygen lyases > Acting on phosphates
Systematic name: geranyl-diphosphate diphosphate-lyase [cyclizing, (+)-camphene-forming]

Reaction
- geranyl diphosphate = (+)-camphene + diphosphate

Reactions in KEGG
- Geranyl diphosphate <=> (+)-Camphene + Diphosphate (R09971)

Substrates
- geranyl diphosphate

Products
- (+)-camphene; diphosphate

Pathways
- Monoterpenoid biosynthesis (map00902)
- Metabolic pathways (map01100)
- Biosynthesis of secondary metabolites (map01110)

Comment
- Cyclase I of Salvia officinalis (sage) gives about equal parts (+)-camphene and (+)-alpha-pinene. (3R)-Linalyl diphosphate can also be used by the enzyme in preference to (3S)-linalyl diphosphate. Requires Mg2+ (preferred to Mn2+). See also EC 4.2.3.121 (+)-alpha-pinene synthase.

History
- EC 4.2.3.116 created 2012

References
- Gambliel H and Croteau R. Pinene cyclases I and II. Two enzymes from sage (Salvia officinalis) which catalyze stereospecific cyclizations of geranyl pyrophosphate to monoterpene olefins of opposite configuration. J Biol Chem 259:740-8 (1984) PMID:6693393
- Croteau R et al. Biosynthesis of monoterpenes. Enantioselectivity in the enzymatic cyclization of  (+)- and (-)-linalyl pyrophosphate to (+)- and (-)-pinene and (+)- and (-)-camphene. J Biol Chem 263:10063-71 (1988) PMID:3392006
- Wagschal KC et al. Monoterpene biosynthesis: isotope effects associated with bicyclic olefin formation catalyzed by pinene synthases from sage (Salvia officinalis). Arch Biochem Biophys 308:477-87 (1994) PMID:8109978
- Pyun HJ et al. Stereochemistry of the proton elimination in the formation of (+)- and (-)-alpha-pinene by monoterpene cyclases from sage (Salvia officinalis). Arch Biochem Biophys 308:488-96 (1994) PMID:8109979
